RHEA:53640: (-)-alpha-amorphene synthase

Enzyme classification: EC 4.2.3.162, (-)-alpha-amorphene synthase
Equation: (2E,6E)-farnesyl diphosphate = (-)-alpha-amorphene + diphosphate
Left side:
- (2E,6E)-farnesyl diphosphate [2-trans,6-trans-farnesyl diphosphate(3−)]: CHEBI:175763; formula C15H25O7P2, charge -3; SMILES CC(C)=CCC/C(C)=C/CC/C(C)=C/COP(=O)([O-])OP(=O)([O-])[O-]
Right side:
- (-)-alpha-amorphene [(−)-α-amorphene]: CHEBI:137533; formula C15H24, charge 0; SMILES CC1=C[C@H]2[C@@H](CC1)C(C)=CC[C@H]2C(C)C
- diphosphate [diphosphate(3−)]: CHEBI:33019; formula HO7P2, charge -3; SMILES O=P([O-])([O-])OP(=O)([O-])O
Reaction SMILES (left to right): CC(C)=CCC/C(C)=C/CC/C(C)=C/COP(=O)([O-])OP(=O)([O-])[O-]>>[H][C@@]12CCC(C)=C[C@]1([H])[C@H](C(C)C)CC=C2C.O=P([O-])([O-])OP(=O)([O-])O
Status: approved, chemically balanced.
Cross-references: MetaCyc RXN-18789; KEGG R11827

Enzymes curated in Swiss-Prot (1 proteins, 1 organisms):
- Streptomyces viridochromogenes (strain DSM 40736 / JCM 4977 / BCRC 1201 / Tue 494): SSQG_00965, (-)-alpha-amorphene synthase ((2E,6E)-farnesyl diphosphate cyclizing) (D9XDR8; experimental; PMID:23307484, PMID:27666571, PMID:27829890)

Literature: PMID:27666571, PMID:27829890, PMID:23307484
